glutamate degradation II

Organism: Homo sapiens
Source: HumanCyc (Pathway Commons 12) GLUTDEG-PWY

Steps in order:

(1) L-aspartate + 2-oxoglutarate ↔ oxaloacetate + L-glutamate
Aspartate aminotransferase catalyzes the reversible transfer of an amino group to α-ketoglutarate, forming glutamate and oxaloacetate. This enzyme requires pyridoxal 5'-phosphate as a cofactor, which is covalently bound to the ε amino group of a lysyl residue on the enzyme. The reaction occurrs in two stages. The amino group of aspartate is transferred to the enzyme, aminating it and producing the corresponding keto acid, oxaloacetate. The amino group is then transferred to the accepting keto acid α-ketoglutarate, regenerating the enzyme and forming the amino acid product glutamate. The reaction uses a Ping Pong Bi Bi mechanism..
Inputs: asp + 2-oxoglutarate
Outputs: glt + oxaloacetate
Reversible.
Takes place in: cytosol
Catalyst: Aspartate aminotransferase, cytoplasmic (GOT1) | aspartate aminotransferase | Putative aspartate aminotransferase, cytoplasmic 2 (GOT1L1) | FABP-1 (GOT2) [mitochondrion] (EC 2.6.1.1)
References, PMID: 7460273
Leads to: step 2

(2) L-aspartate → ammonia + fumarate + H+
Inputs: asp
Outputs: ammonia + H+ + fumarate
Takes place in: cytosol
Catalyst: BA215B13.2 (fragment) (EC 4.3.1.1)

Members (5): BA215B13.2 (fragment), GOT1, GOT1L1, GOT2, aspartate aminotransferase